Interleukin-6 (gene IL6, UniProt P05231, HMDBP02087, locus 7p21); also called B-cell stimulatory factor 2, BSF-2, CDF, CTL differentiation factor, Hybridoma growth factor, IFN-beta-2, IL-6, Interferon beta-2

Organism: Homo sapiens
Type: enzyme
Location: Secreted
General function: Involved in cytokine activity
Specific function: Cytokine with a wide variety of biological functions. It is a potent inducer of the acute phase response. Plays an essential role in the final differentiation of B-cells into Ig- secreting cells Involved in lymphocyte and monocyte differentiation. It induces myeloma and plasmacytoma growth and induces nerve cells differentiation Acts on B-cells, T-cells, hepatocytes, hematopoeitic progenitor cells and cells of the CNS. Also acts as a myokine. It is discharged into the bloodstream after muscle contraction and acts to increase the breakdown of fats and to improve insulin resistance
Domains: IL6 (PF00489)

Associated metabolites
Simvastatin; Hepcidin

Gene Ontology
Component: extracellular region
Function: cytokine receptor binding; cytokine activity; interleukin-6 receptor binding; protein binding; receptor binding; binding
Process: immune response; immune system process

References
PMID 15489334, PMID 3491322, PMID 3500852, PMID 3538015, PMID 3023045, PMID 3320204, PMID 2789513, PMID 3758081, PMID 3266463, PMID 1291290, PMID 3279116, PMID 2610854, PMID 1883960, PMID 7851440, PMID 2472117, PMID 2037043, PMID 8555185, PMID 9159484, PMID 9118960, PMID 9769329, PMID 11001912, PMID 11355017, PMID 12768442